mitochondrial import inner membrane translocase subunit TIM13
KEGG ortholog K17781
Symbol: TIM13

## Functional classification
  KEGG Orthology (KO) > Brite Hierarchies > Protein families: genetic information processing > Mitochondrial biogenesis
  KEGG Orthology (KO) > Brite Hierarchies > Protein families: signaling and cellular processes > Transporters
  Mitochondrial biogenesis > Mitochondrial protein import machinery > Inter membrane space > TIM8/13 complex
  Transporters > Other transporters > Primary active transporters

## Genes in model organisms
  Homo sapiens (human): TIMM13
  Mus musculus (house mouse): Timm13
  Drosophila melanogaster (fruit fly): Tim13, CG34132, CG42302
  Caenorhabditis elegans (nematode): tin-13
  Saccharomyces cerevisiae (budding yeast): TIM13
  Arabidopsis thaliana (thale cress): TIM13
  Rattus norvegicus (rat): Timm13
  Danio rerio (zebrafish): timm13
  Schizosaccharomyces pombe (fission yeast): tim13
  Oryza sativa japonica (Japanese rice): OsJ_07945, 4336766

## Cross-references
  TC: 3.A.8.1

## References
  Paschen SA et al. The role of the TIM8-13 complex in the import of Tim23 into mitochondria. EMBO J 19:6392-400 (2000) doi:10.1093/emboj/19.23.6392
